LGALS7B (Homo sapiens): relations recorded in Comparative Toxicogenomics Database
Gene-to-gene relations here were derived automatically, often by joining two papers through a shared chemical. They need not mean that one gene acts on the other.

LGALS7B has its expression controlled by ESR1 [PMID 20884965]; INS [PMID 28628672]; TGFB1 [PMID 30165855].
LGALS7B is affected by 17beta-estradiol [PMID 30165855]; 3-isobutyl-1-methyl-7H-xanthine [PMID 28628672]; 5-fluorouracil [PMID 15352031]; 7,12-dimethyltetraphene [PMID 21527772]; Arsenic [PMID 32525701]; N-nitrosodiethylamine [PMID 21527772]; actinomycin D [PMID 21527772]; aflatoxin B1 [PMID 21527772, 21641981, 22100608]; benzo[a]pyrene [PMID 27901495]; bis(2-chloroethyl) sulfide [PMID 18342354]; bisphenol A [PMID 22574217, 25181051, 28628672]; chloropicrin [PMID 26352163, 28476498]; cyclophosphamide [PMID 21527772]; cylindrospermopsin [PMID 24921660]; dexamethasone [PMID 28628672]; dicrotophos [PMID 28302478]; entinostat [PMID 26272509]; etoposide [PMID 21527772]; genistein [PMID 20884965]; indometacin [PMID 28628672]; ivermectin [PMID 32959892]; perfluorooctanoic acid [PMID 23146750]; silicon dioxide [PMID 25895662]; sodium arsenate [PMID 12727804]; valproic acid [PMID 26272509, 28001369, 29154799].